Possible Homo sapiens genes, matched automatically to the figure's text: WWOX, SERPINE1, WNT1, WNT5A, WNT6, WNT7A, WNT8A, WNT8B, WNT10B, WNT2B, WNT16, WNT2, WNT3, WNT7B, WNT11, WNT9A, WNT9B, WNT4, WNT10A, WNT5B, WNT3A, DVL3, DVL1, DVL2, CTNNB1

Caption: Structure of the OBX loaded MMNs (OBX-MMNs) for PA/MR multimodality imaging guided mild hyperthermia-enhanced chemotherapy. OBX is exploited as an inhibitor of the Wnt/β-catenin signaling pathway. Reproduced from [], with permission from Elsevier, 2020.
Paper: Bio-Applications of Multifunctional Melanin Nanoparticles: From Nanomedicine to Nanocosmetics. Alexandra Mavridi-Printezi, et al. Nanomaterials (Basel). 2020 Nov;10(11):2276. PMC7698489, Figure 14
Pathway figure: Structure of the OBX loaded MMNs (OBX-MMNs) for PA/MR multimodality imaging guided mild hyperthermia-enhanced chemotherapy
